Reaction: 100 ATP + phosphatidyl-1D-myo-3-inositol, yeast-specific = 100 ADP + phosphatidyl-1D-myo-inositol 3,4-bisphosphate, yeast-specific
Not balanced or not checked.
Compounds:
- ATP (MNXM3; chebi:30616), C10H12N5O13P3, charge -4, SMILES NC1=NC=NC2=C1N=CN2[C@@H]1O[C@H](COP(=O)([O-])OP(=O)([O-])OP(=O)([O-])[O-])[C@@H](O)[C@H]1O
- phosphatidyl-1D-myo-3-inositol, yeast-specific (MNXM91267; seedM:cpd15287)
- ADP (MNXM40333; chebi:456216), C10H12N5O10P2, charge -3, SMILES NC1=NC=NC2=C1N=CN2[C@@H]1O[C@H](COP(=O)([O-])OP(=O)([O-])[O-])[C@@H](O)[C@H]1O
- phosphatidyl-1D-myo-inositol 3,4-bisphosphate, yeast-specific (MNXM93804; seedM:cpd15284)

The same reaction in each source database:
- ModelSEED: ATP + 0.01 phosphatidyl-1D-myo-3-inositol, yeast-specific = ADP + H+ + 0.01 phosphatidyl-1D-myo-inositol 3,4-bisphosphate, yeast-specific

Names: phosphatidylinositol-3-phosphate 4-kinase, yeast-specific; PI3P4K_SC

Source identifiers: ModelSEED rxn09541
MetaNetX MNXR144641
